Candidate Homo sapiens genes, from OCR of the figure and alias matching: FAS, PDK1, PDK2, INSR, INS, TSC2, RHEB, BAD, MTOR, EIF4E, GRB2

Caption: Metabolic pathway of insulin signalling pathway for unigenes by KEGG annotation.
Paper: Transcriptome Characterization Analysis of Bactrocera minax and New Insights into Its Pupal Diapause Development with Gene Expression Analysis. Yongcheng Dong, et al. Int J Biol Sci. 2014;10(9):1051-1063. PMC4183925, F2
Pathway figure: Metabolic pathway of insulin signalling pathway for unigenes by KEGG annotation
